FPR1 (Homo sapiens): relations recorded in PhosphoSitePlus

FPR1 has its phosphorylation controlled by MAPK14 [PMID 22447027].